Reaction: NADP(+) + cis-9-octadecenal + acyl carrier protein = Oleoyl-[acyl-carrier protein] + NADPH
Not balanced or not checked.

The same reaction in each source database:
- SABIO-RK: H+ + NADPH + Oleoyl-[acyl-carrier protein] = NADP+ + Holo-[acyl-carrier protein] + cis-9-Octadecenal

Names: long-chain acyl-[acyl-carrier-protein] reductase
EC numbers: 1.2.1.80 (long-chain acyl-[acyl-carrier-protein] reductase)
Source identifiers: SABIO-RK 15641
MetaNetX MNXR195047
